Organism: Homo sapiens

Regulation collected from pathway and interaction resources:
1. DYRK1A (Dual specificity tyrosine-phosphorylation-regulated kinase 1A) activates [this gene product] [HPRD, HPRD-phos, PhosphoPoint, PhosphoSite, SIGNOR, Wang, iPTMnet, phosphoELM; PMID 14623875, 18452278, 18669648, 19413330, 19651622, 19664994, 19664995, 20068231, 18767875]
2. CDK11B (Cyclin-dependent kinase 11B) acts on [this gene product] [ELM, HPRD, PhosphoPoint; PMID 14623875, 14684736]
3. Phosphorylation at His197 by DYRK1A [KEA; PMID 14623875]
4. Phosphorylation at Ser330 by DYRK1A [HPRD, KEA, PhosphoSite, SIGNOR; PMID 14623875, 18767875, 19651622, 19664995, 20068231]
5. Phosphorylation at Ser338 by DYRK1A [HPRD, KEA, PhosphoSite, SIGNOR; PMID 14623875, 20068231]
6. Phosphorylation at Ser369 by DYRK1A [HPRD, KEA, PhosphoSite, SIGNOR, phosphoELM; PMID 14623875, 18452278, 18669648, 19413330, 19651622, 19664994, 19664995]
7. Binding partners, no direction known: RNPS1 [HINT, IntAct, SPIKE; PMID 17353931, 33961781, 17145710]; SRSF2 [HPRD, SPIKE; PMID 14684736, 16713569]

Intercellular roles and location: intracellular

Target: CCNL2
Identifier: Q96S94
Protein name: Cyclin-L2